# Targets of RGT1

Organism: Saccharomyces cerevisiae S288C
Source: Saccharomyces Genome Database

Activated targets (1):
- FLO11 (YIR019C), Flo11p: Northern assay

Repressed targets (1):
- SUC2 (YIL162W), beta-fructofuranosidase SUC2: enzyme assay

Regulator gene: YKL038W, Rgt1p
